MNXR202747: reaction in the MetaNetX namespace

Reaction: 2-Dehydro-D-glucose + L-alanine + H2O2 = N-(1-deoxy-beta-D-fructopyranos-1-yl)-L-alanine + O2 + H2O
Mass and charge balanced.
Compounds:
- 2-Dehydro-D-glucose (MNXM1104378; keggC:C02779), C6H10O6, charge 0, SMILES O=C1[C@H](O)O[C@H](CO)[C@@H](O)[C@@H]1O
- L-alanine (MNXM1105732; chebi:57972), C3H7NO2, charge 0, SMILES C[C@H]([NH3+])C(=O)[O-]
- H2O2 (MNXM732620; chebi:16240), H2O2, charge 0, SMILES [H]OO[H]
- N-(1-deoxy-beta-D-fructopyranos-1-yl)-L-alanine (MNXM1409457; chebi:228141), C9H17NO7, charge 0, SMILES C[C@H]([NH2+]C[C@@]1(O)OC[C@@H](O)[C@@H](O)[C@@H]1O)C(=O)[O-]
- O2 (MNXM735438; chebi:15379), O2, charge 0, SMILES O=O
- H2O (WATER; mnx:WATER), H2O, charge 0, SMILES [H]O[H]

The same reaction in each source database:
- Rhea 77819: N-(1-deoxy-beta-D-fructopyranos-1-yl)-L-alanine + O2 + H2O = 2-dehydro-D-glucose + L-alanine + H2O2
